Organism: Homo sapiens

Components:
1. MXI1 (Max-interacting protein 1, UniProt P50539)
2. MAX (Protein max, UniProt P61244)

Evidence: physical interaction evidence used in manual assertion (ECO:0000353); intact:EBI-36999282
References: PMID 35203395, PMID 24384812

Complex: MXI1-MAX transcriptional repressor complex
Complex Portal accession: CPX-2515
Also called: MAD2-MAX transcriptional repressor complex; MXD2-MAX complex

Transcriptional repressor which recognizes an E box hexanucleotide DNA consensus sequence 5'-CACGTG-3' located within gene promoters. Antagonises transcriptional activation by MYC family members by competing for available MAX to form heterodimers, competiing with other heterodimers for E-box-binding sites, and also potentially directly repressing bound genes. MXD family members contain a short conserved amino acid sequence, which directly interacts with the SIN3A (CPX-3321.CPX-3323) or SIN3B (CPX-3322) histone deacetylase co-repressor complexes which mediate gene silencing.

Properties: The C-terminal basic-helix-loop-helix-leucine zipper domain (bHLHZ region) is important for DNA binding with each component of the complex interacting with half of the recognition site. The C-termini of the leucine zipper regions are responsible for heterodimerization.

Gene Ontology: RNA polymerase II cis-regulatory region sequence-specific DNA binding (GO:0000978); DNA-binding transcription repressor activity, RNA polymerase II-specific (GO:0001227); nucleus (GO:0005634); negative regulation of transcription by RNA polymerase II (GO:0000122); Mad-Max complex (GO:0070443)